# Methylselenic acid
KEGG compound C18902
Also called: Methylseleninate

[Properties]
Formula: CH4O2Se
Exact mass: 127.9377
Mol weight: 127.01

[Reactions]
2 NADPH + 2 H+ + Methylselenic acid <=> 2 NADP+ + 2 H2O + Methaneselenol (R09372, EC 1.8.1.9)

[Pathways]
Selenocompound metabolism (map00450)

[Cross-references]
PubChem: 124489574
